Enzyme: rifampicin phosphotransferase
EC 2.7.9.6
Class: Transferases > Transferring phosphorus-containing groups > Phosphotransferases with paired acceptors
Systematic name: ATP:rifampicin, water 21-O-phosphotransferase
Also called: rifampin phosphotransferase; RPH

## Reaction
- ATP + rifampicin + H2O = AMP + 21-phosphorifampicin + phosphate

## Reactions in KEGG
- ATP + Rifampicin + H2O <=> AMP + 21-Phosphorifampicin + Orthophosphate (R11964)

## Substrates
- ATP; rifampicin; H2O

## Products
- AMP; 21-phosphorifampicin; phosphate

## Comment
- The enzyme, characterized from a diverse collection of Gram-positive bacteria, inactivates the antibiotic rifampicin by phosphorylating it at position 21. The enzyme comprises three domains: two substrate-binding domains (ATP-grasp and rifampicin-binding domains) and a smaller phosphate-carrying L-histidine swivel domain that transits between the spatially distinct substrate-binding sites during catalysis.

## Orthologs
- rifampicin phosphotransferase (rph, K22579)

## History
- EC 2.7.9.6 created 2018

## References
- Spanogiannopoulos P et al. A rifamycin inactivating phosphotransferase family shared by environmental and pathogenic bacteria. Proc Natl Acad Sci U S A 111:7102-7 (2014) PMID:24778229
- Stogios PJ et al. Rifampin phosphotransferase is an unusual antibiotic resistance kinase. Nat Commun 7:11343 (2016) PMID:27103605
